Nrf1 (MGI:MGI:1332235)
Organism: Mus musculus
Type: Gene Ontology causal activity model

Annotated activities:
- Nrf1 has DNA-binding transcription factor activity [author statement supported by traceable reference: PMID 11134350]
- Nrf1 acts causally upstream of or within mitochondrion organization [mutant phenotype: PMID 11134350]
Other statements:
- Nrf1 (part of transcription regulator complex) [author statement supported by traceable reference: PMID 11134350]